Possible Homo sapiens genes, matched automatically to the figure's text: STIL, MIB1, ATR, ATM
Possible Mus musculus genes, matched automatically to the figure's text: Stil, Mib1, Atr, Atm

Caption: Concept of the tubal precursors. Some secretory cells in the fimbria exhibit expanded growth, leading to secretory cell outgrowth (SCOUT), and are likely to undergo genotoxic oxidative stress, probably due to exposure to follicular fluid at the time of ovulation. The DNA damage response will then be induced by activating the p53 pathway, leading to subsequent activation of ATM/ATR signaling and cell cycle arrest. Thus, p53 signature is characterized as negative for Ki‐67 or MIB1 staining. Genotoxic stress or some other factors in p53 signature cells induces or causes p53 gene mutation, leading to the development of serous tubal intraepithelial lesions (STILs) and serous tubal intraepithelial carcinoma (STIC)
Paper: The fallopian tube as origin of ovarian cancer: Change of diagnostic and preventive strategies. Satoru Kyo, et al. Cancer Med. 2020 Jan;9(2):421-431. PMC6970023, F1
Pathway figure: Concept of the tubal precursors
